Data on one enzyme class from the literature (BRENDA)
Reaction: yersinopine + NADP+ + H2O = (2S)-2-amino-4-([(1S)-1-carboxy-2-(1H-imidazol-4-yl)ethyl]amino)butanoate + pyruvate + NADPH + H+
Natural substrates and products in Yersinia pestis: (2S)-2-amino-4-([(1S)-1-carboxy-2-(1H-imidazol-4-yl)ethyl]amino)butanoate + pyruvate + NADPH + H+ -> yersinopine + NADP+ + H2O [McFarlane 2018]
Substrates and products in Yersinia pestis: (2S)-2-amino-4-([(1S)-1-carboxy-2-(1H-imidazol-4-yl)ethyl]amino)butanoate + glyoxylate + NADPH + H+ -> ? + NADP+ + H2O [McFarlane 2018]; (2S)-2-amino-4-([(1S)-1-carboxy-2-(1H-imidazol-4-yl)ethyl]amino)butanoate + oxaloacetate + NADPH + H+ -> ? + NADP+ + H2O [McFarlane 2018]; (2S)-2-amino-4-([(1S)-1-carboxy-2-(1H-imidazol-4-yl)ethyl]amino)butanoate + pyruvate + NADH + H+ -> yersinopine + NAD+ + H2O [McFarlane 2018]; L-histidine nicotianamine is preferred over D-histidine nicotianamine, no activity with D-histidine nicotianamine [McFarlane 2018]
Cofactors in Yersinia pestis: YpODH shows little turnover with NADH and a 26fold lower kcat compared to NADPH [McFarlane 2018]; NADP+ (binding structure, overview) [McFarlane 2018]; NADPH [McFarlane 2018]
KM in Yersinia pestis: steady-state kinetic analysis, overview [McFarlane 2018]; 0.073 mM for pyruvate (recombinant enzyme, with NADPH and L-histidine nicotianamine, pH 8.0, 22°C) [McFarlane 2018]; 1.9 mM for oxaloacetate (recombinant enzyme, with NADPH and L-histidine nicotianamine, pH 8.0, 22°C) [McFarlane 2018]; 1.9 mM for glyoxylate (recombinant enzyme, with NADPH and L-histidine nicotianamine, pH 8.0, 22°C) [McFarlane 2018]
kcat in Yersinia pestis: 0.013 s-1 for NADH (recombinant enzyme, with pyruvate and L-histidine nicotianamine, pH 8.0, 22°C) [McFarlane 2018]; 0.22 s-1 for glyoxylate (recombinant enzyme, with NADPH and L-histidine nicotianamine, pH 8.0, 22°C) [McFarlane 2018]; 0.29 s-1 for oxaloacetate (recombinant enzyme, with NADPH and L-histidine nicotianamine, pH 8.0, 22°C) [McFarlane 2018]; 0.3 s-1 for pyruvate (recombinant enzyme, with NADPH and L-histidine nicotianamine, pH 8.0, 22°C) [McFarlane 2018]; 0.38 s-1 for NADPH (recombinant enzyme, with pyruvate and L-histidine nicotianamine, pH 8.0, 22°C) [McFarlane 2018]
kcat/KM in Yersinia pestis: 0.12 mM-1 s-1 for glyoxylate (recombinant enzyme, with NADPH and L-histidine nicotianamine, pH 8.0, 22°C) [McFarlane 2018]; 0.15 mM-1 s-1 for oxaloacetate (recombinant enzyme, with NADPH and L-histidine nicotianamine, pH 8.0, 22°C) [McFarlane 2018]; 4.11 mM-1 s-1 for pyruvate (recombinant enzyme, with NADPH and L-histidine nicotianamine, pH 8.0, 22°C) [McFarlane 2018]
Function in Yersinia pestis: metabolism (opine dehydrogenases (ODHs) from the bacterial pathogens, e.g. Staphylococcus aureus, Pseudomonas aeruginosa, and Yersinia pestis, perform the final enzymatic step in the biosynthesis of the class of opine metallophores, which includes staphylopine, pseudopaline, and yersinopine, respectively. Comparison of structure-function relationships, overview) [McFarlane 2018]; structure-function analysis, stereochemic reaction, overview. Active site structure involving Asp153 and substrate binding analysis. The histidine is positioned to act as a general acid/general base deprotonating the nucleophile and then donating the proton back to the 2-carbon hydroxyl leading to water release and Schiff base formation. HisNA is oriented with the imidazole moiety deep in the active site to confer stereoselectivity. This places the primary amine of the amino butyrate proximal to the plane between the hydride and His242, positioning the substrate for nucleophilic attack. The nicotinamide ring hydride is 8.5 A distant from the histidine proton, too far for catalysis, further supporting the necessity of domain closure [McFarlane 2018]; physiological function (opine dehydrogenases (ODHs) from the bacterial pathogens, e.g. Staphylococcus aureus, Pseudomonas aeruginosa, and Yersinia pestis, perform the final enzymatic step in the biosynthesis of the class of opine metallophores, which includes staphylopine, pseudopaline, and yersinopine, respectively. Important role for this pathway in metal acquisition and virulence) [McFarlane 2018]
Subunits in Yersinia pestis: dimer (YpODH is composed of three domains. NADPH binds along a canonical GXGXXA loop within the N-terminal NAD(P)H-binding domain. This domain forms one half of the active site. The other half, and the proposed location for substrate binding, is formed by the catalytic domain. These domains are separated by a central cleft. Embedded within the catalytic domain is a third domain that forms a dimerization interface. The NAD(P)H-binding domain has a Rossmann-like fold. This domain contains twelve beta-strands, five alpha-helices, and one 310 helix. Helix G acts as a linker connecting the NAD(P)H-binding domain with the C-terminal, predominantly alpha-helical, domains, structure overview) [McFarlane 2018]
pH optimum in Yersinia pestis: 8 (assay at) [McFarlane 2018]
Temperature optimum in Yersinia pestis: 22 °C (assay at) [McFarlane 2018]
Crystal structure in Yersinia pestis: purified recombinant, wild-type or selenomethionine-labeled YpODH in apoform or complexed with NADP+, X-ray diffraction structure determination and analysis, single wavelength anomalous dispersion, at 2.15-2.85 A resolution, molecular replacement and modelling [McFarlane 2018]

Enzyme: EC 1.5.1.B8: yersinopine synthase.
Class: Oxidoreductases > Acting on the CH-NH group of donors > With NAD+ or NADP+ as acceptor
Synonyms: ODH, opine dehydrogenase, YpODH
Protein in Yersinia pestis: y2835 (Q8CKU7) [McFarlane 2018]
Names used in Yersinia pestis: ODH [McFarlane 2018]; opine dehydrogenase [McFarlane 2018]; YpODH [McFarlane 2018]

References:
[McFarlane 2018] McFarlane, J.S.; Davis, C.L.; Lamb, A.L. Staphylopine, pseudopaline, and yersinopine dehydrogenases A structural and kinetic analysis of a new functional class of opine dehydrogenase (2018), J. Biol. Chem., 293, 8009-8019 .